Pathway: L-isoleucine biosynthesis
Organism: Buchnera aphidicola subsp. Uroleucon sonchi

Class: Amino-acid biosynthesis

Sub-pathway: L-isoleucine from 2-oxobutanoate
Step 2 of 4: Ketol-acid reductoisomerase (NADP(+)), gene ilvC, UniProt Q9AQ99, EC 1.1.1.86
  (2R)-2,3-dihydroxy-3-methylbutanoate + NADP(+) = (2S)-2-acetolactate + NADPH + H(+) [RHEA:22068]
  (2R,3R)-2,3-dihydroxy-3-methylpentanoate + NADP(+) = (S)-2-ethyl-2-hydroxy-3-oxobutanoate + NADPH + H(+) [RHEA:13493]
  Cofactors: Mg(2+)
  Evidence for the pathway: by similarity
